Metabolic reprogramming in pancreatic adenocarcinoma (PDAC)
Early-onset pancreatic cancer: a review of molecular mechanisms, management, and survival. Mark B. Ulanja, et al. Oncotarget. 2022;13:828-841. PMC9200435, F3

Activation of KRAS and mutations of TP53 results in a cascade of downstream effects that generates biosynthetic precursors to drive various anabolic pathways, including the non-oxidative arm of the pentose phosphate pathway (PPP) and the hexosamine biosynthesis pathway (HBP). In addition, KRAS activation affects glutamine metabolism, increasing the NADPH/NADP+ ratio and increasing turnover of glutathione (GSH) via reduction of its oxidized form. Branched chain amino acid (BCAA) catabolism is also catalyzed in the setting of KRAS activation via increased BCAT2 (branched chain amino acid transaminase 2) activity. The ultimate outcome of these aberrant pathways is enhanced nutrient salvaging and further promotion of neoplastic processes. Reprinted with permission from Wang et al. [].

Candidate Homo sapiens genes, from OCR of the figure and alias matching: LDLR, HMGCR, SOAT1, ME1, ACLY, TP53, KRAS, SLC7A5, SLC43A1
